ONO-8430506
Homo sapiens, Comparative Toxicogenomics Database, MeSH C000592118

ONO-8430506 results in decreased activity of protein:
- ENPP2 (PMID 24747415)

Interactions in context:
- [ONO-8430506 results in decreased activity of ENPP2 protein] which results in decreased abundance of lysophosphatidic acid (PMID 24747415)
